Organism: Mus musculus
Source: PhosphoSitePlus regulatory sites

Modified sites with a known effect (5):
- T34 phosphorylation: MIRRRRPtPAMLFRV | domain DARPP-32 | function: activity, induced; molecular association, regulation; phosphorylation; enzymatic activity, induced | process: transcription, altered | protein binding: PPP1CA (induced) | note: Mutation of T34 impaired several behavioral responses to repeated cocaine administration, and abolished acute cocaine-regulated gene expression. | PMID 10669419; 16123776; 16971527; 17301223; 18496528; 36055413
- T75 phosphorylation: RPNPCAYtPPSLKAV | domain DARPP-32 | function: activity, induced; enzymatic activity, induced | note: Phosphorylation of S566 is necessary for PP2A enzymatic activation and dephosphorylation of DARPP.; Mutation of T75 impaired a specific behavioral response (locomotor sensitization) to repeated cocaine administration. | PMID 11572969; 16123776; 17301223
- S92 phosphorylation: LQTISNLsENQASEE | domain DARPP-32 | function: molecular association, regulation | process: signaling pathway regulation | protein binding: PPP1CA (induced) | note: regulates DARPP-32-PP1-GRIA1 signaling pathway. | PMID 36792029
- S97 phosphorylation: NLSENQAsEEEDELG | domain DARPP-32 | function: molecular association, regulation; intracellular localization; phosphorylation | process: signaling pathway regulation | protein binding: PPP1CA (induced) | note: inhibits GluR1 dephosphorylation, thus inducing DARPP-32-PP1-GRIA1 signaling | PMID 18496528; 36055413
- S130 phosphorylation: EEDEEEDsQAEVLKG | domain DARPP-32 | function: activity, induced | PMID 11572969

Protein: Ppp1r1b (protein phosphatase 1, regulatory inhibitor subunit 1B)
Protein type: Motility/polarity/chemotaxis; Protein phosphatase, regulatory subunit
UniProt: Q60829
